# zinc finger protein 217
KEGG ortholog K27275
Symbol: ZNF217

Functional classification:
* KEGG Orthology (KO) > Brite Hierarchies > Protein families: genetic information processing > Chromosome and associated proteins
* Chromosome and associated proteins > Eukaryotic type > Histone modification proteins > HDAC complexes > BRAF-HDAC complex

Genes in model organisms:
* Homo sapiens (human): ZNF217
* Mus musculus (house mouse): Zfp217
* Rattus norvegicus (rat): Zfp217
* Danio rerio (zebrafish): znf217

References:
* Collins C et al. Positional cloning of ZNF217 and NABC1: genes amplified at 20q13.2 and overexpressed in breast carcinoma. Proc Natl Acad Sci U S A 95:8703-8 (1998) PMID:9671742
* Hakimi MA et al. A candidate X-linked mental retardation gene is a component of a new family of histone deacetylase-containing complexes. J Biol Chem 278:7234-9 (2003) doi:10.1074/jbc.M208992200
